mpz (ZFIN:ZDB-GENE-010724-4)
Organism: Danio rerio
Type: Gene Ontology causal activity model

Other statements:
- mpz (located in myelin sheath) [PMID 19126863]